Reaction: FADH2 [side 1] + (9Z)-hexadecenoyl-CoA [side 2] = FAD [side 1] + R group 1 Coenzyme A homo sapiens [side 2]
Not balanced or not checked. Transport between compartments.
Compounds:
- FADH2 (MNXM1105762; chebi:58307), C27H33N9O15P2, charge -2, SMILES CC1=CC2=C(C=C1C)N(C[C@H](O)[C@H](O)[C@H](O)COP(=O)([O-])OP(=O)([O-])OC[C@H]1O[C@@H](N3C=NC4=C3N=CN=C4N)[C@H](O)[C@@H]1O)C1=C(N2)C(=O)NC(=O)N1
- (9Z)-hexadecenoyl-CoA (MNXM1364251; chebi:61540), C37H60N7O17P3S, charge -4, SMILES CCCCCC/C=C\CCCCCCCC(=O)SCCNC(=O)CCNC(=O)[C@H](O)C(C)(C)COP(=O)([O-])OP(=O)([O-])OC[C@H]1O[C@@H](N2C=NC3=C2N=CN=C3N)[C@H](O)[C@@H]1OP(=O)([O-])[O-]
- FAD (MNXM1364149; chebi:57692), C27H33N9O15P2, charge 0, SMILES CC1=CC2=C(C=C1C)N(C[C@H](O)[C@H](O)[C@H](O)COP(=O)(O)OP(=O)(O)OC[C@H]1O[C@@H](N3C=NC4=C3N=CN=C4N)[C@H](O)[C@@H]1O)C1=NC(=O)NC(=O)C1=N2
- R group 1 Coenzyme A homo sapiens (MNXM5286; biggM:R1coa_hs), C22H31N7O17P3S*, charge -4, SMILES [*]C(=O)SCCNC(=O)CCNC(=O)[C@H](O)C(C)(C)COP(=O)([O-])OP(=O)([O-])OC[C@H]1O[C@@H](N2C=NC3=C2N=CN=C3N)[C@H](O)[C@@H]1OP(=O)([O-])[O-]

The same reaction in each source database:
- BiGG: Flavin adenine dinucleotide oxidized [mitochondrion] + R group 1 Coenzyme A homo sapiens [cytosol] = Hexadecenoyl-CoA (n-C16:1CoA) [cytosol] + Flavin adenine dinucleotide reduced [mitochondrion]

Names: R group artificial flux (C16:1)

Source identifiers: BiGG ARTFR12
MetaNetX MNXR95971
